Organism: Shewanella oneidensis (strain ATCC 700550 / JCM 31522 / CIP 106686 / LMG 19005 / NCIMB 14063 / MR-1)

Sub-pathway: L-seryl-tRNA(Sec) from L-serine and tRNA(Sec)
Step 1 of 1: Serine--tRNA ligase, gene serS (SO_2310), UniProt Q8EEQ9, EC 6.1.1.11
  tRNA(Ser) + L-serine + ATP = L-seryl-tRNA(Ser) + AMP + diphosphate + H(+) [RHEA:12292]
  tRNA(Sec) + L-serine + ATP = L-seryl-tRNA(Sec) + AMP + diphosphate + H(+) [RHEA:42580]
  Location: Cytoplasm
  Function: Catalyzes the attachment of serine to tRNA(Ser). Is also able to aminoacylate tRNA(Sec) with serine, to form the misacylated tRNA L-seryl-tRNA(Sec), which will be further converted into selenocysteinyl-tRNA(Sec).
  Evidence for the pathway: by sequence model

Sub-pathway: selenocysteinyl-tRNA(Sec) from L-seryl-tRNA(Sec) (bacterial route)
Step 1 of 1: L-seryl-tRNA(Sec) selenium transferase, gene selA (SO_0105), UniProt Q8EKI8, EC 2.9.1.1
  L-seryl-tRNA(Sec) + selenophosphate + H(+) = L-selenocysteinyl-tRNA(Sec) + phosphate [RHEA:22728]
  Cofactors: pyridoxal 5'-phosphate
  Location: Cytoplasm
  Function: Converts seryl-tRNA(Sec) to selenocysteinyl-tRNA(Sec) required for selenoprotein biosynthesis.
  Evidence for the pathway: by sequence model

Pathway: selenocysteinyl-tRNA(Sec) biosynthesis (aminoacyl-trna biosynthesis) in Shewanella oneidensis (strain ATCC 700550 / JCM 31522 / CIP 106686 / LMG 19005 / NCIMB 14063 / MR-1).
